Pathway: tetrahydrofolate biosynthesis
Organism: Escherichia coli

Class: Cofactor biosynthesis

Sub-pathway: 7,8-dihydrofolate from 2-amino-4-hydroxy-6-hydroxymethyl-7,8-dihydropteridine diphosphate and 4-aminobenzoate
Step 1 of 2: Dihydropteroate synthase type-1, gene sul1, UniProt P0C002, EC 2.5.1.15
  (7,8-dihydropterin-6-yl)methyl diphosphate + 4-aminobenzoate = 7,8-dihydropteroate + diphosphate [RHEA:19949] PMID:37419898
  Cofactors: Mg(2+)
Step 1 of 2: Dihydropteroate synthase type-2, gene sul2, UniProt P0AC11, EC 2.5.1.15
  (7,8-dihydropterin-6-yl)methyl diphosphate + 4-aminobenzoate = 7,8-dihydropteroate + diphosphate [RHEA:19949] PMID:37419898
  Cofactors: Mg(2+)
  Function: Catalyzes the condensation of para-aminobenzoate (pABA) with 6-hydroxymethyl-7,8-dihydropterin diphosphate (DHPt-PP) to form 7,8-dihydropteroate (H2Pte), the immediate precursor of folate derivatives (PubMed:37419898). Confers resistance to sulfonamide antibiotics, including sulfamethoxazole (SMX), sulfadiazine and sulfisoxazole (PubMed:37419898). The type II enzyme is stable whereas type I DHPS loses its activity rapidly (By similarity).
Step 1 of 2: Dihydropteroate synthase type-3, gene sul3, UniProt C0HMD9, EC 2.5.1.15
  (7,8-dihydropterin-6-yl)methyl diphosphate + 4-aminobenzoate = 7,8-dihydropteroate + diphosphate [RHEA:19949] PMID:37419898
  Cofactors: Mg(2+)
  Evidence for the pathway: curator inference (PMID:37419898)

Sub-pathway: 5,6,7,8-tetrahydrofolate from 7,8-dihydrofolate
Step 1 of 1: Dihydrofolate reductase type 2, UniProt P00383, EC 1.5.1.3
  (6S)-5,6,7,8-tetrahydrofolate + NADP(+) = 7,8-dihydrofolate + NADPH + H(+) [RHEA:15009]
  Function: Key enzyme in folate metabolism. Catalyzes an essential reaction for de novo glycine and purine synthesis, and for DNA precursor synthesis.
Step 1 of 1: Dihydrofolate reductase type 2, UniProt P00384, EC 1.5.1.3
  (6S)-5,6,7,8-tetrahydrofolate + NADP(+) = 7,8-dihydrofolate + NADPH + H(+) [RHEA:15009]
  Function: Key enzyme in folate metabolism. Catalyzes an essential reaction for de novo glycine and purine synthesis, and for DNA precursor synthesis (By similarity).
Step 1 of 1: Dihydrofolate reductase type 2, UniProt P05794, EC 1.5.1.3
  (6S)-5,6,7,8-tetrahydrofolate + NADP(+) = 7,8-dihydrofolate + NADPH + H(+) [RHEA:15009]
Step 1 of 1: Dihydrofolate reductase type A10, gene dfrA10, UniProt Q04515, EC 1.5.1.3
  (6S)-5,6,7,8-tetrahydrofolate + NADP(+) = 7,8-dihydrofolate + NADPH + H(+) [RHEA:15009]
  Function: Key enzyme in folate metabolism. Catalyzes an essential reaction for de novo glycine and purine synthesis, and for DNA precursor synthesis (By similarity).
Step 1 of 1: Dihydrofolate reductase type A13, gene dfrA13, UniProt Q59408, EC 1.5.1.3
  (6S)-5,6,7,8-tetrahydrofolate + NADP(+) = 7,8-dihydrofolate + NADPH + H(+) [RHEA:15009]
  Function: Key enzyme in folate metabolism. Catalyzes an essential reaction for de novo glycine and purine synthesis, and for DNA precursor synthesis (By similarity).
Step 1 of 1: Dihydrofolate reductase type 1, gene dhfrI, UniProt P00382, EC 1.5.1.3
  (6S)-5,6,7,8-tetrahydrofolate + NADP(+) = 7,8-dihydrofolate + NADPH + H(+) [RHEA:15009]
Step 1 of 1: Dihydrofolate reductase type 9, gene dhfrIX, UniProt Q59397, EC 1.5.1.3
  (6S)-5,6,7,8-tetrahydrofolate + NADP(+) = 7,8-dihydrofolate + NADPH + H(+) [RHEA:15009]
Step 1 of 1: Dihydrofolate reductase type 5, gene dhfrV, UniProt P11731, EC 1.5.1.3
  (6S)-5,6,7,8-tetrahydrofolate + NADP(+) = 7,8-dihydrofolate + NADPH + H(+) [RHEA:15009]
  Function: Key enzyme in folate metabolism. Catalyzes an essential reaction for de novo glycine and purine synthesis, and for DNA precursor synthesis (By similarity).
Step 1 of 1: Dihydrofolate reductase type 7, gene dhfrVII, UniProt P27422, EC 1.5.1.3
  (6S)-5,6,7,8-tetrahydrofolate + NADP(+) = 7,8-dihydrofolate + NADPH + H(+) [RHEA:15009]
Step 1 of 1: Dihydrofolate reductase type 8, gene dhfrVIII, UniProt P0ABQ7, EC 1.5.1.3
  (6S)-5,6,7,8-tetrahydrofolate + NADP(+) = 7,8-dihydrofolate + NADPH + H(+) [RHEA:15009]
  Function: Key enzyme in folate metabolism. Catalyzes an essential reaction for de novo glycine and purine synthesis, and for DNA precursor synthesis (By similarity).
Step 1 of 1: Dihydrofolate reductase type 15, gene dhfrXV, UniProt P78218, EC 1.5.1.3
  (6S)-5,6,7,8-tetrahydrofolate + NADP(+) = 7,8-dihydrofolate + NADPH + H(+) [RHEA:15009]
  Function: Key enzyme in folate metabolism. Catalyzes an essential reaction for de novo glycine and purine synthesis, and for DNA precursor synthesis (By similarity).
